Lipoprotein biosynthesis (diacylglyceryl transfer) in Clostridium botulinum (strain Langeland / NCTC 10281 / Type F)

Class: Protein modification

Member: Phosphatidylglycerol--prolipoprotein diacylglyceryl transferase, gene lgt (CLI_3347), UniProt A7GIE9, EC 2.5.1.145
  L-cysteinyl-[prolipoprotein] + a 1,2-diacyl-sn-glycero-3-phospho-(1'-sn-glycerol) = an S-1,2-diacyl-sn-glyceryl-L-cysteinyl-[prolipoprotein] + sn-glycerol 1-phosphate + H(+) [RHEA:56712]
  Location: Cell membrane; Multi-pass membrane protein
  Evidence for the pathway: by sequence model
